iJO1366: Glycine and Serine Metabolism
Organism: Escherichia coli str. K-12 substr. MG1655
14 reactions and 15 genes.

reaction | equation | compartment | EC | gene rule | PMID
DSERDHr: D-serine dehydrogenase | NADP+ + D-Serine ⇌ 2-Aminomalonate semialdehyde + H+ + NADPH | cytosol | - | ydfG | -
LSERDHr: L-serine dehydrogenase | NADP+ + L-Serine ⇌ 2-Aminomalonate semialdehyde + H+ + NADPH | cytosol | 1.1.1.276 | ydfG | -
GLYCK2: Glycerate kinase | ATP + (R)-Glycerate → D-Glycerate 2-phosphate + ADP + H+ | cytosol | 2.7.1.31, 2.7.1.165 | garK | -
MTRPOX: N-methyltryptophan oxidase | N-Methyltryptophan + H2O + O2 → Formaldehyde + Hydrogen peroxide + L-Tryptophan | cytosol | 1.5.3.2 | solA | -
PGCD: Phosphoglycerate dehydrogenase | 3-Phospho-D-glycerate + NAD+ → 3-Phosphohydroxypyruvate + H+ + NADH | cytosol | 1.1.1.95 | serA | -
PSERT: Phosphoserine transaminase | 3-Phosphohydroxypyruvate + L-Glutamate → 2-Oxoglutarate + O-Phospho-L-serine | cytosol | 2.6.1.52 | serC | -
PSP_L: Phosphoserine phosphatase (L-serine) | H2O + O-Phospho-L-serine → Phosphate + L-Serine | cytosol | 3.1.3.3 | serB | -
GHMT2r: Glycine hydroxymethyltransferase, reversible | L-Serine + 5,6,7,8-Tetrahydrofolate ⇌ Glycine + H2O + 5,10-Methylenetetrahydrofolate | cytosol | 2.1.2.1 | glyA | -
GLYAT: Glycine C-acetyltransferase | Acetyl-CoA + Glycine ⇌ L-2-Amino-3-oxobutanoate + CoA | cytosol | 2.3.1.29, 2.3.1.37 | kbl | -
SERD_L: L-serine deaminase | L-Serine → Ammonium + Pyruvate | cytosol | 4.3.1.15, 4.3.1.19, 4.3.1.17 | tdcG or sdaA or sdaB or tnaA | -
SARCOX: Sarcosine oxidase | H2O + O2 + Sarcosine → Formaldehyde + Glycine + Hydrogen peroxide | cytosol | 1.5.3.1 | solA | -
PSP_Lpp: Phospho-L-serine phosphatase (periplasmic) | H2O + O-Phospho-L-serine → Phosphate + L-Serine | periplasm | 3.1.3.3 | aphA | -
SERD_D: D-serine deaminase | D-Serine → Ammonium + Pyruvate | cytosol | 4.3.1.18 | dsdA | -
THRD: L-threonine dehydrogenase | NAD+ + L-Threonine → L-2-Amino-3-oxobutanoate + H+ + NADH | cytosol | 1.1.1.103 | tdh | -

Genes: ydfG, glyA, kbl, garK, solA, serA, serC, serB, aphA, dsdA, tdcG, sdaA, sdaB, tnaA, tdh